CCT6A: pathway-derived functional interactions
Reactome functional interaction network. Organism: Homo sapiens.

CCT6A is functionally linked, without direction, to [same complex, shared input] ACTB, CCNE1, DCAF7, GNB1, GNB2, GNB3, GNB4, GNB5, HDAC3, PDCL, RGS7, RGS9, SPHK1, STAT3, TP53, TUBA1A, TUBA1C, TUBA3D, TUBA4A, TUBB1, TUBB2A, TUBB2B, TUBB3, TUBB4A, TUBB4B, TUBB6, WRAP53.
CCT6A is functionally linked, without direction, to [same complex] CCT2, CCT3, CCT4, CCT5, CCT7, CCT8, TCP1, TUBA1B, TUBA3E, TUBA4B, TUBA8, TUBAL3.
CCT6A is functionally linked, without direction, to [shared input] PFDN1, PFDN2, PFDN4, PFDN5, PFDN6, VBP1.